Pathway figure: Dysregulation of signaling pathways by chronic viral hepatitis and epigenetic imprinting impact the secretion of circulating candidate biomarkers to the blood
Paper: Profibrotic Signaling and HCC Risk during Chronic Viral Hepatitis: Biomarker Development. Alessia Virzì, et al. J Clin Med. 2021 Mar;10(5):977. PMC7957739, F1
Automatic matches of the figure's words to Homo sapiens gene names (unchecked): GPC3, DKK1, AFP, EGFR, STAT3, MTOR
Automatic matches of the figure's words to Mus musculus gene names (unchecked): Gpc3, Dkk1, Afp, Egfr, Stat3, Mtor

Caption: Dysregulation of signaling pathways by chronic viral hepatitis and epigenetic imprinting impact the secretion of circulating candidate biomarkers to the blood. Abbreviations: AFP, alpha-fetoprotein; AFP-L3, Lectin-Binding AFP-3; Akt, AKT Serine/Threonine Kinase; DKK1, Dickkopf WNT Signaling Pathway Inhibitor 1; Disse, Space of Disse; EGFR, Epidermal Growth Factor Receptor; GPC3, Glypican 3; GP73, Golgi Membrane Protein 1; HIF2α, Hypoxia-Inducible Factor 2 Alpha; M2BPGi, mac-2-binding protein glycan isomer; MMP-2, Matrix Metallopeptidase 2; mTOR, Mechanistic Target Of Rapamycin Kinase; PD-1, Programmed Cell Death 1; STAT3, Signal Transducer and Activator of Transcription 3; TGF-β, Transforming Growth Factor Beta; Wnt, Wnt Family Member.
